Decrease, Heritable DNA methylation (F3)
Key event 1778, AOP-Wiki

Level of organisation: Molecular
Upstream events: Decrease, Global DNA methylation
Downstream events: Increase, Caspase transcription (F3)

Part of:
- DNA methyltransferase inhibition leading to transgenerational effects (1) (AOP 340, as key event)
- DNA methyltransferase inhibition leading to transgenerational effects (2) (AOP 341, as key event)